MNXR154801: Transport of AspLysGlu, Extracellular

Reaction: PMF (MNXM01) [side 1] + Aspartyl-Lysyl-Glutamate (MNXM744653) [side 1] = PMF (MNXM01) [side 2] + Aspartyl-Lysyl-Glutamate (MNXM744653) [side 2]
Mass and charge balanced. Transport between compartments.
Compounds:
- PMF (MNXM01; mnx:PMF), H, charge 1, SMILES [H+]
- Aspartyl-Lysyl-Glutamate (MNXM744653; biggM:asplysglu), C15H25N4O8, charge -1, SMILES N[C@H](CC(=O)[O-])C(=O)N[C@@H](CCCC[NH3+])C(=O)N[C@H](CCC(=O)[O-])C(=O)O

The same reaction in each source database:
- BiGG ASPLYSGLUt (Transport of AspLysGlu, Extracellular): H+ [cytosol] + Aspartyl-Lysyl-Glutamate [cytosol] = H+ [extracellular] + Aspartyl-Lysyl-Glutamate [extracellular]
- VMH ASPLYSGLUt: h [extracellular] + Aspartyl-Lysyl-Glutamate [extracellular] => h [cytosol] + Aspartyl-Lysyl-Glutamate [cytosol]
